Pyrrolomycin K, Pyrrolomycin L (putative enzymatic conjugate) biosynthetic gene cluster from Micromonospora sp. RB23 (MIBiG BGC0003246)

Organism: Micromonospora sp. RB23 (NCBI taxon 3447559)
Biosynthetic class: PKS, Type I
Locus: CM132111.1, positions 4327180-4381778. Evidence linking the locus to the compound: Correlation of genomic and metabolomic data [doi:10.1021/acs.jnatprod.5c01051]
Annotation: completeness complete, quality questionable.

Compounds
- Pyrrolomycin K: C12H8Cl3NO2, 302.9621 Da; SMILES C1C(C(=O)C2N(C)C(Cl)=C(Cl)C=2)=C(O)C=CC=1Cl; bioactivity: Antibiotic (antibacterial) (tested, not observed); structure evidence: MS/MS [doi:10.1021/acs.jnatprod.5c01051]
- Pyrrolomycin L (putative enzymatic conjugate): C17H15Cl3N2O5S, 463.9767 Da; SMILES O=C(C1=C(SC[C@@H](C(O)=O)NC(C)=O)C(Cl)=C(Cl)N1C)C2=C(O)C=CC(Cl)=C2; bioactivity: Antibiotic (antibacterial); structure evidence: MS/MS [doi:10.1021/acs.jnatprod.5c01051]

References: doi:10.1021/acs.jnatprod.5c01051